MNXR142770: Demand for 2-Keto-3-Deoxy-D-Glycero-D-Galactononic Acid, Cytosolic

Reaction: 2-keto-3-deoxy-D-glycero-D-galactononic acid [side 1] = 2-keto-3-deoxy-D-glycero-D-galactononic acid [side 2]
Mass and charge balanced. Transport between compartments.
Compounds:
- 2-keto-3-deoxy-D-glycero-D-galactononic acid (MNXM730859; biggM:kdn), C9H15O9, charge -1, SMILES O=C([O-])C(=O)C[C@H](O)[C@@H](O)[C@@H](O)[C@H](O)[C@@H](O)CO

The same reaction in each source database:
- BiGG DM_kdn_c (Demand for 2-Keto-3-Deoxy-D-Glycero-D-Galactononic Acid, Cytosolic): 2-keto-3-deoxy-D-glycero-D-galactononic acid [model boundary] = 2-keto-3-deoxy-D-glycero-D-galactononic acid [cytosol]
- BiGG EX_kdn_e (EX kdn): 2-keto-3-deoxy-D-glycero-D-galactononic acid [model boundary] = 2-keto-3-deoxy-D-glycero-D-galactononic acid [extracellular]
- BiGG HMR_9657 (HMR 9657): 2-keto-3-deoxy-D-glycero-D-galactononic acid [extracellular] = 2-keto-3-deoxy-D-glycero-D-galactononic acid [cytosol]
- VMH HMR_9657: 2-keto-3-deoxy-D-glycero-D-galactononic acid [cytosol] => 2-keto-3-deoxy-D-glycero-D-galactononic acid [extracellular]
